Signaling networks associated with PPARD and inflammatory and invasive gene expression
Induction of Metastatic Gastric Cancer by Peroxisome Proliferator-Activated Receptorδ Activation. Claire B. Pollock, et al. PPAR Res. 2010;2010:571783. PMC3026990, Figure 5

Signaling networks associated with PPARδ and inflammatory and invasive gene expression. Common signaling pathways were analyzed for six genes with the greatest changes in expression in gastric tumors (highlighted in blue) versus forestomach using Ariadne Pathway Studio 7.1.

Automatic matches of the figure's words to Homo sapiens gene names (unchecked): PPARD, MMP13, AGER, CASP3, EGFR, SELL, ELN, MMP12, MMP2, FGF2, MMP9, CASP9, CXCL2, MAPT, MPO, IKBKB, CXCL6, CDC42, HCK
